Relations of Homo sapiens CCDC121 in Comparative Toxicogenomics Database, through Pathway Commons
Pathway Commons computed the links between genes from records about chemicals. Many just mean that two genes share a chemical or a treatment in the cited papers.

CCDC121 has its expression controlled by INS [PMID 28628672]; NOG [PMID 27188386]; TGFB1 [PMID 30165855].
CCDC121 is affected by 17beta-estradiol [PMID 30165855]; 3-isobutyl-1-methyl-7H-xanthine [PMID 28628672]; 4,4'-sulfonyldiphenol [PMID 31601247]; Cuprizon [PMID 34122009]; N(alpha)-methyl-L-tryptophan [PMID 31054353]; S-(1,2-dichlorovinyl)-L-cysteine [PMID 35811015]; acrylamide [PMID 32763439]; all-trans-retinoic acid [PMID 23724009]; benzatropine [PMID 34122009]; bisphenol A [PMID 28628672]; butanal [PMID 26079696]; calcitriol [PMID 16002434]; cisplatin [PMID 27392435]; copper(II) sulfate [PMID 19549813]; crotonaldehyde [PMID 20471460]; cyclosporin A [PMID 25562108]; dexamethasone [PMID 28628672]; dorsomorphin [PMID 27188386]; entinostat [PMID 26272509, 27188386]; formaldehyde [PMID 23649840]; haloperidol [PMID 34122009]; indometacin [PMID 28628672]; iron dichloride [PMID 35984750]; lipopolysaccharide [PMID 35811015]; methyl methanesulfonate [PMID 23649840].
CCDC121 is affected by methylisothiazolinone [PMID 31629900]; methylmercury chloride [PMID 28001369]; nickel atom [PMID 24768652, 25583101]; p-chloromercuribenzoic acid [PMID 26272509, 27188386]; pentanal [PMID 26079696]; phenylmercury acetate [PMID 26272509, 27188386]; propanal [PMID 26079696]; urethane [PMID 28818685]; valproic acid [PMID 23179753, 25979313].